Pathway figure: Common cellular processes important in coronavirus replication
Paper: Genome-Wide Screen Reveals Valosin-Containing Protein Requirement for Coronavirus Exit from Endosomes. Hui Hui Wong, et al. J Virol. 2015 Nov 1;89(21):11116-11128. PMC4621105, F2
Possible Homo sapiens genes, matched automatically to the figure's text: PRPF18, PPAN, DDX5, PPIH, DDX1, HNRNPH3, HNRNPA1, POLR2B, SNRPD1, HNRNPL, CDC5L, PRPF6, CWC15, PLRG1, EIF4B, ERF, TMEM18, RPS7, EIF3E, ARF5, EEF1A1, RHBDD3, VNN1, RPS20, SCD, KCNG1, CLDN5, COPZ2, ATP2A2, GBF1, EIF3F, RSL24D1, TMEM41B, PES1, RNF128, KPNA2, VCP, CCND1, UBE2I, RBX1, PSMD14, UBE2M, ABCE1

Caption: Common cellular processes important in coronavirus replication. (A) RNA splicing factors and spliceosomal components among hits. (B) RNA splicing genes and viral RNA (TRS, transcriptional regulatory sequence) interaction network. (C) Interaction network between CoV-interacting factors and hits. UTR, untranslated region. (D) Membrane-associated genes present in the screen. (E) Interactions between ubiquitin-proteasome pathway hits and coronavirus-interacting partners.
